A KEGG ortholog group

Pathways
Transcriptional misregulation in cancer (map05202)

Functional classification
KEGG Orthology (KO) > Brite Hierarchies > Protein families: metabolism > Protein kinases
Enzymes > 2. Transferases > 2.7  Transferring phosphorus-containing groups > 2.7.11  Protein-serine/threonine kinases > 2.7.11.1  non-specific serine/threonine protein kinase
Protein kinases > Serine/threonine kinases: Other > NAK family [OT]

This ortholog is BMP2 inducible kinase.
KEGG ortholog K08854
Symbol: BMP2K, BIKE
EC: 2.7.11.1

Genes in model organisms
Homo sapiens (human): BMP2K
Mus musculus (house mouse): Bmp2k
Rattus norvegicus (rat): Bmp2k
Danio rerio (zebrafish): bmp2k

References
Kearns AE et al. Cloning and characterization of a novel protein kinase that impairs osteoblast differentiation in vitro. J Biol Chem 276:42213-8 (2001) PMID:11500515
Liu HP et al. A novel genetic variant of BMP2K contributes to high myopia. J Clin Lab Anal 23:362-7 (2009) PMID:19927351
